Organism: Bos taurus
Type: enzyme
General function: Energy production and conversion

Associated metabolites:
Potassium

Protein: Potassium voltage-gated channel, shaker-related subfamily, beta member 2, transcript variant 2 (gene KCNAB2, UniProt Q58HC3, BMDBP02645)